Organism: Arabidopsis thaliana
EC: 1.1.1.170

Reactions catalysed:
4a-Methylzymosterol-4-carboxylic acid + NADP => 3-Keto-4-methylzymosterol + NADPH + Hydrogen Ion + Carbon dioxide

Enzyme or complex: 3beta-hydroxysteroid-dehydrogenase/decarboxylase isoform 2 (3BETAHSD/D2, UniProt Q67ZE1)